A KEGG ortholog group

## Reactions catalysed
- S-Adenosyl-L-methionine + dTDP-L-rhamnose <=> S-Adenosyl-L-homocysteine + dTDP-3-O-methyl-beta-L-rhamnose (R11469)

## Pathways
- Polyketide sugar unit biosynthesis (map00523)
- Biosynthesis of secondary metabolites (map01110)

The ortholog described above: dTDP-rhamnose C3-O-methyltransferase
KEGG ortholog K21325
Symbol: calS11
EC: 2.1.1.-

## References
- Ahlert J et al. The calicheamicin gene cluster and its iterative type I enediyne PKS. Science 297:1173-6 (2002) doi:10.1126/science.1072105
- Singh S et al. Structural and functional characterization of CalS11, a TDP-rhamnose 3'-O-methyltransferase involved in calicheamicin biosynthesis. ACS Chem Biol 8:1632-9 (2013) doi:10.1021/cb400068k
